# CSF2RB
Organism: Homo sapiens

Complexes listed under this subunit:
- EPOR, CSF2RB [ICELLNET; PMID 15456912]
- CSF2RB x2 [PDB; PDB:2gys, PDB:5dwu, PDB:1gh7]
- CSF2RA/CSF2RB: CSF2RA, CSF2RB [CellChatDB, Cellinker, Guide2Pharma, ICELLNET, SIGNOR; PMID 18692472]
- IL3_receptor: IL3RA, CSF2RB [CellChatDB, CellPhoneDB, Cellinker, Guide2Pharma, ICELLNET; PMID 1833064]
- GM-CSF receptor complex: CSF2, CSF2RA, CSF2RB [CORUM, CellPhoneDB, PDB; PMID 12393492, 18692472; PDB:4nkq]
- Interleukin-3 receptor-ligand complex: IL3 x2, IL3RA x2, CSF2RB x2 [ComplexPortal, PDB; PMID 14755292, 38614096, 38702781, 29374162; PDB:6nmy, PDB:6NMY, PDB:5UV8, PDB:5UWC]